DDX56: innate immunity interactions
Curated in InnateDB. Organism: Homo sapiens.

RNF2 (RING1B) physically associates with DDX56 (physical association). anti bait coimmunoprecipitation, epithelial cell, prostate gland, PMID 24457600